Organism: Homo sapiens

Regulation collected from pathway and interaction resources:
- CTNNB1 (Catenin beta-1) represses transcription of [this gene product] [TFactS; PMID 16959035]
- TP53 (Cellular tumor antigen p53) induces transcription of [this gene product] [NTNU.Curated, RegNetwork, TRED, DoRothEA confidence D; PMID 10321740]
- hsa-miR-210-3p targets the mRNA of [this gene product] [miRTarBase; PMID 19782034]

Intercellular roles and location: transmembrane

Target: TP53I11
Identifier: O14683
Protein name: Tumor protein p53-inducible protein 11